A lipid-related gene of Rattus norvegicus (LIPID MAPS Proteome Database).

Summary: G-protein-coupled receptor homolog; may mediate neurotransmission and endothelial cell differentiation [RGD, Feb 2006]
Function: G-protein coupled receptor for the bioactive lysosphingolipid sphingosine 1-phosphate (S1P) that seems to be coupled to the G(i) subclass of heteromeric G proteins. Signaling leads to the activation of RAC1, SRC, PTK2/FAK1 and MAP kinases. Plays an important role in cell migration, probably via its role in the reorganization of the actin cytoskeleton and the formation of lamellipodia in response to stimuli that increase the activity of the sphingosine kinase SPHK1. Required for normal chemotaxis toward sphingosine 1-phosphate. Required for normal embryonic heart development and normal cardiac morphogenesis. Plays an important role in the regulation of sprouting angiogenesis and vascular maturation. Inhibits sprouting angiogenesis to prevent excessive sprouting during blood vessel development. Required for normal egress of mature T-cells from the thymus into the blood stream and into peripheral lymphoid organs. Plays a role in the migration of osteoclast precursor cells, the regulation of bone mineralization and bone homeostasis. Plays a role in responses to oxidized 1-palmitoyl-2-arachidonoyl-sn-glycero-3-phosphocholine by pulmonary endothelial cells and in the protection against ventilator-induced lung injury (By similarity)
Similarity: Belongs to the G-protein coupled receptor 1 family
Subcellular Location: Cell membrane ; Multi-pass membrane protein {ECO:0000250}. Endosome . Membrane raft . Note=Recruited to caveolin-enriched plasma membrane microdomains in response to oxidized 1-palmitoyl-2- arachidonoyl-sn-glycero-3-phosphocholine. Ligand binding leads to receptor internalization (By similarity)
Subunit: Interacts with GNAI1 and GNAI3
KEGG pathways: FoxO signaling pathway; Neuroactive ligand-receptor interaction
Reactome pathways: Class A/1 (Rhodopsin-like receptors); G alpha (i) signalling events; GPCR downstream signaling; GPCR ligand binding; Lysosphingolipid and LPA receptors; Signaling by GPCR; Signal Transduction
GO function: G-protein coupled receptor activity (IMP); sphingolipid binding (IDA); sphingosine-1-phosphate receptor activity (ISS)
GO process: actin cytoskeleton reorganization (ISS); adenylate cyclase-inhibiting G-protein coupled receptor signaling pathway (IMP); angiogenesis (IEA); blood vessel maturation (ISS); brain development (IEA); cardiac muscle tissue growth involved in heart morphogenesis (ISS); cell migration (ISS); chemotaxis (ISS); endothelial cell differentiation (IEP); G-protein coupled receptor signaling pathway (IMP); heart trabecula morphogenesis (ISS); lamellipodium assembly (ISS); negative regulation of stress fiber assembly (IDA); neuron differentiation (IEP); positive regulation of cell migration (IDA); positive regulation of cytosolic calcium ion concentration involved in phospholipase C-activating G-protein coupled signaling pathway (IMP); positive regulation of positive chemotaxis (IDA); positive regulation of Ras GTPase activity (IDA); positive regulation of smooth muscle cell proliferation (IDA); positive regulation of transcription from RNA polymerase II promoter (IMP); regulation of bone mineralization (ISS); regulation of bone resorption (ISS); regulation of cell adhesion (IEA); sphingosine-1-phosphate signaling pathway (ISS); T cell migration (ISS); transmission of nerve impulse (IEP)
GO component: endosome (IEA); external side of plasma membrane (IEA); integral component of membrane (IEA); intrinsic component of plasma membrane (ISS)
Domains: EDG-1 sphingosine 1-phosphate receptor; G protein-coupled receptor, rhodopsin-like; GPCR, rhodopsin-like, 7TM; Sphingosine 1-phosphate receptor

This is S1pr1, sphingosine-1-phosphate receptor 1 (Rattus norvegicus).